MNXR186704: reaction in the MetaNetX namespace

Reaction: (13S,14R)-13-O-Acetyl-1-hydroxy-cis-N-methylcanadine + Reduced flavin + O2 = (13S,14R)-13-O-Acetyl-1,8-dihydroxy-cis-N-methylcanadine + Flavin + H2O
Not balanced or not checked.
Compounds:
- (13S,14R)-13-O-Acetyl-1-hydroxy-cis-N-methylcanadine (MNXM103481; keggC:C21588), C23H26NO7, charge 1, SMILES COC1=CC=C2C(=C1OC)C[N@+]1(C)CCC3=C(C(O)=C4OCOC4=C3)[C@@H]1[C@H]2OC(C)=O
- Reduced flavin (MNXM728242; seedM:cpd21035), C12H11N4O2*, charge 0, SMILES [*]N1C2=CC(C)=C(C)C=C2NC2C(=O)NC(=O)N=C21
- O2 (MNXM735438; chebi:15379), O2, charge 0, SMILES O=O
- (13S,14R)-13-O-Acetyl-1,8-dihydroxy-cis-N-methylcanadine (MNXM114453; keggC:C21589), C23H26NO8, charge 1, SMILES COC1=CC=C2C(=C1OC)C(O)[N@+]1(C)CCC3=C(C(O)=C4OCOC4=C3)[C@@H]1[C@H]2OC(C)=O
- Flavin (MNXM729101; seedM:cpd11630), C12H9N4O2*, charge 0, SMILES [*]N1C2=CC(C)=C(C)C=C2N=C2C(=O)NC(=O)N=C21
- H2O (WATER; mnx:WATER), H2O, charge 0, SMILES [H]O[H]
EC numbers: 1.14.14.fl

The same reaction in each source database:
- ModelSEED rxn46133: O2 + Reduced flavin + (13S,14R)-13-O-acetyl-1-hydroxy-N-methylcanadine = H2O + H+ + Flavin + (13S,14R)-13-O-acetyl-1,8-dihydroxy-N-methylcanadine
